Pathway figure: Molecular mechanisms for the involvement of the JNK pathway in insulin resistance
Paper: The Role of the Dysregulated JNK Signaling Pathway in the Pathogenesis of Human Diseases and Its Potential Therapeutic Strategies: A Comprehensive Review. Huaying Yan, et al. Biomolecules. 2024 Feb;14(2). PMC10887252, F5
Text mining of the figure suggests these Homo sapiens genes: IRS1, IRS2, DIO2, IL6, ELK1, ATF2, NCOR1, PPARA, FGF21

Caption: Molecular mechanisms for the involvement of the JNK pathway in insulin resistance. The JNK1/2 kinases were important for obesity-driven insulin resistance through four mechanisms: (A) In insulin-target cells, JNK1/2 directly phosphorylates IRS1 and IRS2 at serine and threonine residues, resulting in reduced tyrosine phosphorylation of IRS1/2 molecules, which further weakens the response of the PI3K/AKT signaling pathway to insulin. (B) In adipose tissue macrophages, JNK1/2 phosphorylates some transcriptional factors such as c-JUN, ATF2, and ELK1, stimulating gene transcription of pro-inflammatory cytokines, leading to increased levels of inflammatory “M1” cytokines (e.g., IL-6), which ultimately drive insulin resistance. (C) In pituitary thyrotropic cells, JNK1/2 phosphorylates c-JUN and c-FOS, sustaining the transcription and subsequent expression of DIO2, which mediates the shift from T4 to T3, finally leading to a T3-dependent reduction of TSHβ production. The reduced TSH ultimately causes low circulating levels of thyroid hormone, increases metabolic efficiency, and increases adiposity, finally driving insulin resistance. (D) In hepatocytes, JNK1/2 phosphorylates c-JUN, sustaining the transcription and expression of the transcription co-repressor NcoR1. Then, NcoR1 represses PPARα-driven gene expression, causing a reduction in FGF21 production, fatty acid oxidation, and ketogenesis, ultimately promoting fatty liver and insulin resistance
